Pathway: menaquinone biosynthesis
Organism: Rhizobium rhizogenes (strain K84 / ATCC BAA-868) (Agrobacterium radiobacter)

Class: Quinol/quinone metabolism

Sub-pathway: menaquinol from 1,4-dihydroxy-2-naphthoate
Step 2 of 2: Ubiquinone/menaquinone biosynthesis C-methyltransferase UbiE, gene ubiE (Arad_0595), UniProt B9J7S8, EC 2.1.1.163, 2.1.1.201
  a 2-demethylmenaquinol + S-adenosyl-L-methionine = a menaquinol + S-adenosyl-L-homocysteine + H(+) [RHEA:42640]
  a 2-methoxy-6-(all-trans-polyprenyl)benzene-1,4-diol + S-adenosyl-L-methionine = a 5-methoxy-2-methyl-3-(all-trans-polyprenyl)benzene-1,4-diol + S-adenosyl-L-homocysteine + H(+) [RHEA:28286]
  Evidence for the pathway: by sequence model
